Glutaminase 2 (glsA2, b1524, UniProt P0A6W0)

Organism: Escherichia coli K-12 MG1655
EC: 3.5.1.2
Location: Cytoplasmic
General function: Involved in glutaminase activity
Specific function: L-glutamine + H(2)O = L-glutamate + NH(3)

Reactions:
L-Glutamine + Water => L-Glutamate + Ammonia (R00256; PMID 22102590)
L-Glutamine + Water => L-Glutamic acid + Ammonia + L-Glutamate

Metabolites:
Ammonia; Ammonium; D-Glutamic acid; D-Glutamine; L-Glutamate; L-Glutamine; Water

Gene Ontology:
Function: catalytic activity; glutaminase activity; hydrolase activity; hydrolase activity, acting on carbon-nitrogen (but not peptide) bonds; hydrolase activity, acting on carbon-nitrogen (but not peptide) bonds, in linear amides
Process: cellular amino acid and derivative metabolic process; cellular amino acid metabolic process; cellular metabolic process; glutamine family amino acid metabolic process; glutamine metabolic process; metabolic process

References:
PMID 9097039, PMID 9278503, PMID 16738553